ACIAD1897 regulon
Acinetobacter baumannii AB0057, RegPrecise 3

Regulator family: GntR/MocR
Regulator locus tag: AB57_2342
Regulog: ACIAD1897 - Moraxellaceae
Regulator type: Transcription factor
Size: 1 genes in 1 operons
Method: comparative genomics reconstruction; positions are relative to the first gene's start codon

Regulated operons:
- COG697. Site: AACTGTACTGT-(8)-ACATAACAGTT-(6)-AATTGTACTGC at -109 (score 13.8). Genes: COG697 (AB57_2340): Permease of the drug/metabolite transporter (DMT) superfamily, COG697(RhaT).
